Organism: Aeromonas salmonicida (strain A449)

Sub-pathway: isopentenyl diphosphate from 1-deoxy-D-xylulose 5-phosphate
Step 1 of 6: 1-deoxy-D-xylulose 5-phosphate reductoisomerase, gene dxr (ASA_3154), UniProt A4SQH6, EC 1.1.1.267
  1-deoxy-D-xylulose 5-phosphate + NADPH + H(+) => 2-C-methyl-D-erythritol 4-phosphate + NADP(+) [RHEA:13717]
  Cofactors: Mg(2+), Mn(2+)
  Function: Catalyzes the NADPH-dependent rearrangement and reduction of 1-deoxy-D-xylulose-5-phosphate (DXP) to 2-C-methyl-D-erythritol 4-phosphate (MEP).
  Evidence for the pathway: by sequence model
Step 3 of 6: 4-diphosphocytidyl-2-C-methyl-D-erythritol kinase, gene ispE (ASA_1172), UniProt A4SK61, EC 2.7.1.148
  4-CDP-2-C-methyl-D-erythritol + ATP = 4-CDP-2-C-methyl-D-erythritol 2-phosphate + ADP + H(+) [RHEA:18437]
  Evidence for the pathway: by sequence model
Step 6 of 6: 4-hydroxy-3-methylbut-2-enyl diphosphate reductase, gene ispH (ASA_0687), UniProt A4SIX8, EC 1.17.7.4
  isopentenyl diphosphate + 2 oxidized [2Fe-2S]-[ferredoxin] + H2O = (2E)-4-hydroxy-3-methylbut-2-enyl diphosphate + 2 reduced [2Fe-2S]-[ferredoxin] + 2 H(+) [RHEA:24488]
  dimethylallyl diphosphate + 2 oxidized [2Fe-2S]-[ferredoxin] + H2O = (2E)-4-hydroxy-3-methylbut-2-enyl diphosphate + 2 reduced [2Fe-2S]-[ferredoxin] + 2 H(+) [RHEA:24825]
  Cofactors: [4Fe-4S] cluster
  Evidence for the pathway: by sequence model

Pathway: isopentenyl diphosphate biosynthesis via DXP pathway (isoprenoid biosynthesis) in Aeromonas salmonicida (strain A449).
